Organism: Vibrio shilonii AK1
Source: RegPrecise 3
Regulator type: Transcription factor
Regulation mode: repressor (activator)
Size: 18 genes in 12 operons
Method: comparative genomics reconstruction; positions are relative to the first gene's start codon

Regulated operons:
- ppc. Sites: TGTAATAAAATTTCA at -140 (score 5.1); TGTAGTTAAATTACA at 5 (score 5.6). Genes: ppc (VSAK1_09453): Phosphoenolpyruvate carboxylase (EC 4.1.1.31).
- nirB-nirD. Sites: TGTAGGTAAATTACA at -265 (score 4.9); TGTAATTGATTTACA at -84 (score 4.9). Genes: nirB (VSAK1_05765): Nitrite reductase [NAD(P)H] large subunit (EC 1.7.1.4); nirD (VSAK1_05770): Nitrite reductase [NAD(P)H] small subunit (EC 1.7.1.4).
- gpmM. Site: TGTAGTAAAATTACG at -63 (score 5.2). Genes: gpmM (VSAK1_12617): 2,3-bisphosphoglycerate-independent phosphoglycerate mutase (EC 5.4.2.1).
- ygaW. Site: TGTAATCAAATTACA at -157 (score 5.1). Genes: ygaW (VSAK1_00485): Putative inner membrane protein.
- gltB-gltD. Site: TGAAACTAAATTACA at -483 (score 4.7). Genes: gltB (VSAK1_13982): Glutamate synthase [NADPH] large chain (EC 1.4.1.13); gltD (VSAK1_13977): Glutamate synthase [NADPH] small chain (EC 1.4.1.13).
- glgC-glgA. Sites: TGTAATCTTATTTCA at -237 (score 4.5); TGTAATTTAACTACC at -57 (score 5.3). Genes: glgC (VSAK1_04037): Glucose-1-phosphate adenylyltransferase (EC 2.7.7.27); glgA (VSAK1_04042): Glycogen synthase, ADP-glucose transglucosylase (EC 2.4.1.21).
- mtlA-mtlD-mtlR. Sites: TGTAATAAAATTACA at -390 (score 5.6); TGTAATTTATCAACG at -193 (score 4.3). Genes: mtlA (VSAK1_20779): PTS system, mannitol-specific IIC component (EC 2.7.1.69) / PTS system, mannitol-specific IIB component (EC 2.7.1.69) / PTS system, mannitol-specific IIA component (EC 2.7.1.69); mtlD (VSAK1_20784): Mannitol-1-phosphate 5-dehydrogenase (EC 1.1.1.17); mtlR (VSAK1_20789): Mannitol operon repressor.
- pntA-pntB. Site: TGTTTTTTTATTACA at -85 (score 4.4). Genes: pntA (VSAK1_14807): NAD(P) transhydrogenase alpha subunit (EC 1.6.1.2); pntB (VSAK1_14802): NAD(P) transhydrogenase subunit beta (EC 1.6.1.2).
- pgi. Site: TGAAAAATTATTACG at -183 (score 4.4). Genes: pgi (VSAK1_09208): Glucose-6-phosphate isomerase (EC 5.3.1.9).
- pflA. Site: TGTAATAAAATGACG at -44 (score 4.7). Genes: pflA (VSAK1_00270): Pyruvate formate-lyase activating enzyme (EC 1.97.1.4).
- glgX. Site: TGAAATTAAATTACA at -112 (score 5.3). Genes: glgX (VSAK1_18594): Glycogen debranching enzyme (EC 3.2.1.-).
- ptsG. Sites: TGTAATTATGTTACG at -321 (score 4.9); TGAAACTAAATTTCG at -170 (score 4.1). Genes: ptsG (VSAK1_26880): PTS system, glucose-specific IIB component (EC 2.7.1.69) / PTS system, glucose-specific IIC component (EC 2.7.1.69).

Regulon: HexR regulon
Biological process: Central carbohydrate metabolism
Effector: 2-keto-3-deoxy-6-phosphogluconate
Regulator family: RpiR
Regulator locus tag: VSAK1_06320
Regulog: HexR - Vibrionales
